MRPL36P1 (Homo sapiens): relations recorded in Comparative Toxicogenomics Database

MRPL36P1 is affected by sodium arsenite [PMID 34032870].